Caption: A) In the presence of wild-type merlin, mutant RAS modestly increases MAPK signaling, which is insufficient to drive tumorigenesis (). Wild-type merlin blocks RAC1 activation, decreasing stimulatory input of PAK into CRAF and pMEK (). Merlin also activates the Hippo pathway, leading to phosphorylation of YAP and its retention in the cytoplasm. In the absence of nuclear YAP, TEAD is unable to induce transcription of wild-type and oncogenic RAS, restricting the magnitude of the oncogenic drive ().B) In Merlin-deficient cells the Hippo pathway is off (), allowing YAP to form transcriptionally active complexes with TEAD, leading to increased oncogenic and wild-type RAS gene expression. This, in concert with engagement of RAC1-PAK signaling (), leads to increased of MAPK output and promotion of tumorigenesis, while generating increased dependence on the pathway for viability.
Paper: NF2 loss promotes oncogenic RAS-induced thyroid cancers via YAP-dependent transactivation of RAS proteins and sensitizes them to MEK inhibition. Maria E.R. Garcia-Rendueles, et al. Cancer Discov. ;5(11):1178-1193. PMC4642441, Figure 7
Pathway figure: NF2 loss promotes oncogenic RAS-induced thyroid cancers via YAP-dependent transactivation of RAS proteins and sensitizes them to MEK inhibition
